SynGO synapse annotation of Ppfia2
GO-CAM causal activity model. Organism: Mus musculus.
Rationale: The authors raised antibodies that recognize specific liprin alpha isoforms, and used these in confocal microscopy on cultured neurons. Specificity of the antibody is verified by western blot in HEK293 cells (Figure 2). Liprin a2 was found to colocalize with the presynaptic marker Bassoon (figure 11) and postsynaptic marker PSD-95 (Figure 12), suggesting a synaptic localization. Two other studies are in line with a synaptic localization of liprin a2. Spangler et.al. used a different antibody, and also found a synaptic localization of liprin a2 using confocal microscopy. Wyszynski et.al. dectected liprin a2 at the pre- and postsynapse using immuno EM, although it is unclear whether this antibody has any crossreactivity with other liprin isoforms.. Experimental description: Figure 11. Subcellular localization of Liprin-a1-4 and the presynaptic protein Bassoon in primary neurons. A-X: Liprin-a2 (G-L) and -a 3 (M-R) partially co-localize with Bassoon; Liprin-a1 (A-F) and Liprin-a4 (S-X) show a more diffuse expression. Confocal microscopy images of immunocytochemistry of primary mouse cortical neurons DIV14-21.

Annotated activities:
1. activity of Ppfia2 [PMID 21618221]
   occurs in: synapse (part of cerebral cortex) [PMID 21618221]

Gene products: Ppfia2